Pathway: glyoxylate cycle
Organism: Candida glabrata (strain ATCC 2001 / BCRC 20586 / JCM 3761 / NBRC 0622 / NRRL Y-65 / CBS 138) (Yeast) (Nakaseomyces glabratus)

Class: Carbohydrate metabolism

Sub-pathway: (S)-malate from isocitrate
Step 1 of 2: Isocitrate lyase, gene ICL1 (CAGL0J03058g), UniProt Q6FPK7, EC 4.1.3.1, 4.1.3.30
  D-threo-isocitrate = glyoxylate + succinate [RHEA:13245]
  (2S,3R)-3-hydroxybutane-1,2,3-tricarboxylate = pyruvate + succinate [RHEA:16809]
  Cofactors: Mg(2+)
  Location: Glyoxysome
  Function: Catalyzes the formation of succinate and glyoxylate from isocitrate, a key step of the glyoxylate cycle, which operates as an anaplerotic route for replenishing the tricarboxylic acid cycle. Required for growth on ethanol or acetate, but dispensable when fermentable carbon sources are available. Also acts on 2-methylisocitrate.
